Curated chemical-gene interactions, Comparative Toxicogenomics Database
Organism: Homo sapiens

The compound results in decreased phosphorylation of protein:
- EIF4EBP1 (PMID 22789543)

The compound results in increased expression of protein:
- F3 (PMID 25569083)

The compound results in decreased expression of protein:
- MYCN (PMID 22789543)

Interactions in context:
- ALK protein mutant form results in decreased susceptibility to the compound (PMID 22789543)

Effects on cell and tissue processes:
- [abemaciclib co-treated with the compound] results in increased positive regulation of cell death, in Cell Line, Tumor (PMID 26909611)

Compound: 9-(6-aminopyridin-3-yl)-1-(3-(trifluoromethyl)phenyl)benzo(h)(1,6)naphthyridin-2(1H)-one (MeSH C558529)
